Events in order:
1. Molecular initiating event: Glucocorticoid Receptor Agonist, Activation [molecular level]
2. Key event: Repressed expression of steroidogenic enzymes [cellular level]
3. Key event: Increased apoptosis, decreased fetal/adult Leydig Cells [cellular level]
4. Key event: Reduction, Testosterone synthesis in Leydig cells [cellular level]
5. Key event: Decrease, circulating testosterone levels [tissue level]
6. Key event: Decreased sperm quantity or quality in the adult, Decreased fertility [individual level]
7. Adverse outcome: decreased, Fertility [individual level]

Causal links:
- Glucocorticoid Receptor Agonist, Activation -> Increased apoptosis, decreased fetal/adult Leydig Cells (adjacent)
- Glucocorticoid Receptor Agonist, Activation -> Repressed expression of steroidogenic enzymes (adjacent)
- Increased apoptosis, decreased fetal/adult Leydig Cells -> Reduction, Testosterone synthesis in Leydig cells (adjacent)
- Repressed expression of steroidogenic enzymes -> Reduction, Testosterone synthesis in Leydig cells (adjacent)
- Reduction, Testosterone synthesis in Leydig cells -> Decrease, circulating testosterone levels (adjacent)
- Decrease, circulating testosterone levels -> Decreased sperm quantity or quality in the adult, Decreased fertility (adjacent)
- Decreased sperm quantity or quality in the adult, Decreased fertility -> decreased, Fertility (adjacent)

Taxa (evidence): Rattus norvegicus
Life stages: Adult, reproductively mature
Sex: Male

Name: Glucocorticoid Receptor (GR) Mediated Adult Leydig Cell Dysfunction Leading to Decreased Male Fertility
Adverse outcome pathway 64, AOP-Wiki. Short name: Adult Leydig Cell Dysfunction

Regulatory relevance (decreased, Fertility):
Under REACH, information on reproductive toxicity is required for chemicals with an annual production/importation volume of 10 metric tonnes or more. Standard information requirements include a screening study on reproduction toxicity (OECD TG 421/422) at Annex VIII (10-100 t.p.a), a prenatal developmental toxicity study (OECD 414) on a first species at Annex IX (100-1000 t.p.a), and from March 2015 the OECD 443(Extended One-Generation Reproductive Toxicity Study) is reproductive toxicity requirement instead of the two generation reproductive toxicity study (OECD TG 416). If not conducted already at Annex IX, a prenatal developmental toxicity study on a second species at Annex X (≥ 1000 t.p.a.).
Under the Biocidal Products Regulation (BPR), information is also required on reproductive toxicity for active substances as part of core data set and additional data set (EU 2012, ECHA 2013). As a core data set, prenatal developmental toxicity study (EU TM B.31) in rabbits as a first species and a two-generation reproduction toxicity study (EU TM B.31) are required. OECD TG 443 (Extended One-Generation Reproductive Toxicity Study) shall be considered as an alternative approach to the multi-generation study.) According to the Classification, Labelling and Packaging (CLP) regulation (EC, 200; Annex I: 3.7.1.1): a) “reproductive toxicity” includes adverse effects on sexual function and fertility in adult males and females, as well as developmental toxicity in the offspring; b) “effects on fertility” includes adverse effects on sexual function and fertility; and c) “developmental toxicity” includes adverse effects on development of the offspring.